MNXR160812: Phosphatidylinositol-4-phosphate 5-phosphatase (18:2(9Z,12Z)/16:0)

Reaction: 1-Phosphatidyl-1D-myo-inositol 4,5-bisphosphate(18:2(9Z,12Z)/16:0) + H2O = 1-Phosphatidyl-1D-myo-inositol 4-phosphate(18:2(9Z,12Z)/16:0) + phosphate
Not balanced or not checked.
Compounds:
- 1-Phosphatidyl-1D-myo-inositol 4,5-bisphosphate(18:2(9Z,12Z)/16:0) (MNXM1093655; biggM:pail45p182n6160)
- H2O (WATER; mnx:WATER), H2O, charge 0, SMILES [H]O[H]
- 1-Phosphatidyl-1D-myo-inositol 4-phosphate(18:2(9Z,12Z)/16:0) (MNXM1093673; biggM:pail4p182n6160)
- phosphate (MNXM9; chebi:43474), HO4P, charge -2, SMILES [H]OP(=O)([O-])[O-]

The same reaction in each source database:
- BiGG PIP5P_LNA_PALM_c (Phosphatidylinositol-4-phosphate 5-phosphatase (18:2(9Z,12Z)/16:0)): Phosphate + 1-Phosphatidyl-1D-myo-inositol 4-phosphate(18:2(9Z,12Z)/16:0) = H2O H2O + 1-Phosphatidyl-1D-myo-inositol 4,5-bisphosphate(18:2(9Z,12Z)/16:0)
